A drug

[Properties]
- Formula: C15H22N2O2
- Exact mass: 262.1681
- Mol weight: 262.35

[Efficacy]
- Vasodilator (coronary)

Name of this drug: Mixidine (USAN/INN)
KEGG drug D05063

[Cross-references]
- CAS: 27737-38-8
- PubChem: 47206790
- LigandBox: D05063
- NIKKAJI: J10.408F
